Organism: Homo sapiens

Regulation collected from pathway and interaction resources:
- MARK3 (MAP/microtubule affinity-regulating kinase 3) acts on [this gene product] [HPRD, PhosphoPoint, SPIKE; PMID 16169070]

Intercellular roles and location: intracellular

Target: ANKRD7
Identifier: Q92527
Protein name: Ankyrin repeat domain-containing protein 7